Increased, inflammation leads to Increased, secretion of local growth factors
Key event relationship 1127, AOP-Wiki
Upstream event: Increased, inflammation
Downstream event: Increased, secretion of local growth factors

Part of:
- Chronic cytotoxicity of the serous membrane leading to pleural/peritoneal mesotheliomas in the rat. (AOP 171)